Hydroxytestosterones
Equus caballus, Comparative Toxicogenomics Database, MeSH D006915

Interactions in context:
- [CYP3A94 protein results in increased hydroxylation of Testosterone] which results in increased chemical synthesis of Hydroxytestosterones (PMID 28238727)
- Ketoconazole inhibits the reaction [[CYP3A94 protein results in increased hydroxylation of Testosterone] which results in increased chemical synthesis of Hydroxytestosterones] (PMID 28238727)
- [CYP3A95 protein results in increased hydroxylation of Testosterone] which results in increased chemical synthesis of Hydroxytestosterones (PMID 28238727)
- Ketoconazole inhibits the reaction [[CYP3A95 protein results in increased hydroxylation of Testosterone] which results in increased chemical synthesis of Hydroxytestosterones] (PMID 28238727)
- [CYP3A97 protein results in increased hydroxylation of Testosterone] which results in increased chemical synthesis of Hydroxytestosterones (PMID 28238727)
- Ketoconazole inhibits the reaction [[CYP3A97 protein results in increased hydroxylation of Testosterone] which results in increased chemical synthesis of Hydroxytestosterones] (PMID 28238727)
